2,2,5,7,8-pentamethyl-1-hydroxychroman
Rattus norvegicus, Comparative Toxicogenomics Database, MeSH C029141

2,2,5,7,8-pentamethyl-1-hydroxychroman results in increased expression of mRNA:
- Abcb1a, Abcc3, Abcc4, Abcd2, Acot1, Adgrg2, Akr1b10, Akr1b7, Akr1b15, Akr7a3, Aldh1a7, Alpl, Anxa7, App, Aqp3, Aqp7, Arfgef3, Asns, Ca2, Cabcoco1, Casp4, Cavin3, Cbr1, Cemip, Cep76, Ces2a, Ces2i, Chpf, Cidea, Coro6, Cpt1b, Cryab, Cryl1, Csmd1, Ctps1, Cyp1a1, Cyp26a1, Cyp2b1, Cyp2b2, Cyp2c55, Dbp, Ddc, Derl3, Disp1, Egln3, Elovl6, Entpd5, Entpd7, Epm2a, Fabp2, Fgf1, Fkbp11, Fkbp5, Gadd45b, Gfra3, Gna14, Gnai1, Gpx2, Grin2c, Gsr, Gsta4, Gsta5, Gstp1, Gstt1, Gstt3, Hdc, Hebp2, Hibch, Hid1, Hmgcr, Hmox1, Hspb1, Htatip2, Ica1, Ifi27l2a, Isg20, Isyna1, Map3k5, Me1, Megf9, Mgst2, Mlec, Mmd, Mmgt1, Nipal2, Nkain1, Nol3, Nqo1, Nrg1, Nrg4, Nudt7, Oasl, Panx2, Parvb, Pde5a, Peg3, Per3, Pex11a, Phgdh, Pir, Ppl, Ppp2r1b, Prlr, Psat1, Pter, Pycr1, Rab3d, Rcan2, Reep6, Rfx6, Sall1, Sbspon, Sema3c, Serpine1, Slc16a6, Slc17a3, Slc35e3, Slc7a5, Smyd2, Sntb1, Snx10, Sort1, Spsb4, Styxl1, Tgm4, Tmed3, Tmem184c, Tmprss2, Tox3, Tsku, Ttc39a, Tuba1c, Tuba4a, Ugcg, Ugt2a3, UGT2B17, Ugt2b34l1, Zdhhc2, Zfand2a, Zfp418, Zmynd12 (PMID 21920950)

2,2,5,7,8-pentamethyl-1-hydroxychroman results in decreased expression of mRNA:
- A2m, Abca8a, Acnat2, Acp3, Acsm3, Adam11, Adgre1, Adgre4, Akr1c2, Amdhd1, Aox3, Aox4, Apoa4, Arrdc3, Atp1b1, Avpr1a, Btg2, C11h21orf91, C1qa, C1qb, C1s, C6, Ca3, Ca5a, Cav2, Ccnd1, Cfp, Chac1, Cish, Clec4f, Crip2, Crip2l2, Cyp2c11, Cyp3a73, Cyp3a9, Cytip, Dab1, Dhrs7, Dusp1, Dusp6, Egr1, Fn1, Gadd45g, Gfra1, Gldc, Gnmt, Got1, Gpld1, Gstp3, Hal, Hao1, Hao2, Hhex, Hnf4g, Hyal1, Igfbp1, Igfbp2, Igfbp3, Il1rn, Inmt, Insig1, Irs2, Jun, Junb, Lipc, Lox, Lrat, Lrp5, Lrtm2, Mafb, Mcm10, Mgp, Mme, Mreg, Ms4a6a, Mup5, Naaladl2, Nav3, Nfil3, Nfkbia, Nfkbiz, Nim1k, Noct, Notum, Nox4, Npas2, Nr4a1, Nrep, Oaf, Oat, Olfml3, Onecut1, Or9s13, Pcp4l1, Pdia5, Pltp, Ppp1r15a, Ppp1r3g, Prg4, Prodh1, Pth1r, Rasgef1b, Rbp1, Rdh5, Rgn, Rps19-ps18, Scd, Sds, Sem1, Serpina7, Serpind1, Sez6, Sgk1, Sidt1, Sik1, Slc13a5, Slc16a2, Slc25a25, Slc25a30, Slc27a5, Slc38a2, Slc6a6, Slc9a7, Slco2a1, Slpi, Socs2, Spink1, St8sia1, Stac3, SULT1C1, Sult1c2al1, Togaram2, Trib1, Trpm6, Tsc22d3, Slc22a30, Vsig4, Wsb1, Xpnpep2, Zfp622 (PMID 21920950)

2,2,5,7,8-pentamethyl-1-hydroxychroman results in decreased activity of protein:
- Xdh (PMID 21920950)

Interactions in context:
- [2,2,5,7,8-pentamethyl-1-hydroxychroman results in decreased activity of XDH protein] which results in decreased abundance of Allantoin (PMID 21920950)
- [2,2,5,7,8-pentamethyl-1-hydroxychroman results in decreased activity of XDH protein] which results in decreased abundance of Uric Acid (PMID 21920950)
- [2,2,5,7,8-pentamethyl-1-hydroxychroman results in decreased activity of XDH protein] which results in decreased abundance of Xanthine (PMID 21920950)
